# Teriparatide
KEGG drug group DG00512

## Class
  Hormonal agent
  DG01661  Parathyroid hormone and parathyroid hormone-related protein analog
  Musculo-skeletal system agent
  DG03232  Osteoporosis agent

## Members
  D06078  Teriparatide (USP/INN); Teriparatide (genetical recombination) (JAN); Teriparatide (genetical recombination) [Teriparatide biosimilar 1] (JAN)  <JP/US>
  D03358  Teriparatide acetate (JAN)  <JP>
  D06546  Teriparatide acetate (USAN)  <US>

## Comment
  ATC code: H05AA02
